Pathway figure: The Activin/TGFB mediated Smad2/3 signaling pathway
Paper: CNS repair and axon regeneration: Using genetic variation to determine mechanisms. Andrea Tedeschi, et al. Exp Neurol. ;287(Pt 3):409-422. PMC5097896, F6
Text mining of the figure suggests these Homo sapiens genes: NODAL, SMAD7, SMAD4

Caption: Schematic representation of the Activin/TGF-β mediated Smad2/3 signaling pathway. This pathway is likely an integral part of intrinsic axonal growth in the CNS.
